Pathway: tetrahydrofolate biosynthesis
Organism: Daucus carota (Wild carrot)

Class: Cofactor biosynthesis

Sub-pathway: 5,6,7,8-tetrahydrofolate from 7,8-dihydrofolate
Step 1 of 1: Bifunctional dihydrofolate reductase-thymidylate synthase, UniProt P45350, EC 1.5.1.3, 2.1.1.45
  (6S)-5,6,7,8-tetrahydrofolate + NADP(+) = 7,8-dihydrofolate + NADPH + H(+) [RHEA:15009]
  dUMP + (6R)-5,10-methylene-5,6,7,8-tetrahydrofolate = 7,8-dihydrofolate + dTMP [RHEA:12104]
